A biochemical reaction

Equation:
Jasmonoyl-L-amino acid + [Reduced NADPH---hemoprotein reductase] + Oxygen <=> 12-Hydroxyjasmonoyl-L-amino acid + [Oxidized NADPH---hemoprotein reductase] + H2O

Compounds:
H2O (C00001, H2O)
Oxygen (C00007, O2)
[Reduced NADPH---hemoprotein reductase] (C03024)
[Oxidized NADPH---hemoprotein reductase] (C03161)
Jasmonoyl-L-amino acid (C21509, C14H20NO4R)
12-Hydroxyjasmonoyl-L-amino acid (C21696, C14H20NO5R)

Substrate-product pairs:
Jasmonoyl-L-amino acid / 12-Hydroxyjasmonoyl-L-amino acid (RC00797)

This reaction is jasmonoyl-L-amino acid,[reduced NADPH---hemoprotein reductase]:oxygen oxidoreductase (12-hydroxylating).
KEGG reaction R11806

Enzymes:
jasmonoyl-L-amino acid 12-hydroxylase (EC 1.14.14.48)

Cross-references:
RHEA: 54835
